Equation: 2 S-adenosyl 3-(methylsulfanyl)propylamine + spermidine = N(4)-bis(aminopropyl)spermidine + 2 S-methyl-5'-thioadenosine + 2 H(+)
Left side:
- 2 x S-adenosyl 3-(methylsulfanyl)propylamine [S-adenosylmethioninaminium]: CHEBI:57443; formula C14H24N6O3S, charge 2; SMILES C[S+](CCC[NH3+])C[C@H]1O[C@@H](n2cnc3c(N)ncnc32)[C@H](O)[C@@H]1O
- spermidine [spermidine(3+)]: CHEBI:57834; formula C7H22N3, charge 3; SMILES [NH3+]CCCC[NH2+]CCC[NH3+]
Right side:
- N(4)-bis(aminopropyl)spermidine [N4-bis(aminopropyl)spermidine(5+)]: CHEBI:82771; formula C13H38N5, charge 5; SMILES [NH3+]CCCC[N+](CCC[NH3+])(CCC[NH3+])CCC[NH3+]
- 2 x S-methyl-5'-thioadenosine [5'-S-methyl-5'-thioadenosine]: CHEBI:17509; formula C11H15N5O3S, charge 0; SMILES CSC[C@H]1O[C@@H](n2cnc3c(N)ncnc32)[C@H](O)[C@@H]1O
- 2 x H(+) [hydron]: CHEBI:15378; formula H, charge 1; SMILES [H+]
Reaction SMILES (left to right): C[S+](CCC[NH3+])C[C@H]1O[C@@H](N2C=NC3=C2N=CN=C3N)[C@H](O)[C@@H]1O.C[S+](CCC[NH3+])C[C@H]1O[C@@H](N2C=NC3=C2N=CN=C3N)[C@H](O)[C@@H]1O.[NH3+]CCCC[NH2+]CCC[NH3+]>>[NH3+]CCCC[N+](CCC[NH3+])(CCC[NH3+])CCC[NH3+].CSC[C@H]1O[C@@H](N2C=NC3=C2N=CN=C3N)[C@H](O)[C@@H]1O.CSC[C@H]1O[C@@H](N2C=NC3=C2N=CN=C3N)[C@H](O)[C@@H]1O.[H+].[H+]
Status: approved, chemically balanced.

Enzymes curated in Swiss-Prot (3 proteins, 3 organisms):
- Thermococcus kodakarensis (strain ATCC BAA-918 / JCM 12380 / KOD1) (Pyrococcus kodakaraensis (strain KOD1)): bpsA (Q5JIZ3; experimental; PMID:24610711)
- Methanocaldococcus jannaschii (strain ATCC 43067 / DSM 2661 / JAL-1 / JCM 10045 / NBRC 100440) (Methanococcus jannaschii): bpsA (Q58669; by sequence model)
- Thermus thermophilus: bpsA (P25125; by sequence model)

Literature: PMID:24610711

Enzyme classification: EC 2.5.1.128, N(4)-bis(aminopropyl)spermidine synthase
Cross-references: KEGG R11154; MetaCyc RXN-15866
Comment: Multi-step reaction: RHEA:42876 and RHEA:42872
Rhea entry RHEA:44132.
